pathway: Pentose phosphate pathway

ModelSEED model template for core metabolism, version 6. Each reaction is followed by the functional roles that bring it into a model.

GLCN => H2O + 2-keto-3-deoxygluconate (rxn01121; conditional)
  requires: Gluconate dehydratase (EC 4.2.1.39)
ATP + 2-keto-3-deoxygluconate => ADP + H+ + 2-Keto-3-deoxy-6-phosphogluconate (rxn01123; conditional)
  requires: 2-dehydro-3-deoxygluconate kinase (EC 2.7.1.45) OR 2-dehydro-3-deoxygluconokinase (EC 2.7.1.45)
2-Keto-3-deoxy-6-phosphogluconate => Pyruvate + Glyceraldehyde3-phosphate (rxn03884; conditional)
  requires: 2-dehydro-3-deoxyphosphogluconate aldolase (EC 4.1.2.14)
Glyceraldehyde3-phosphate + Sedoheptulose7-phosphate <=> D-fructose-6-phosphate + D-Erythrose4-phosphate (rxn01333; conditional)
  requires: Transaldolase (EC 2.2.1.2)
ATP + GLCN => ADP + H+ + 6-Phospho-D-gluconate (rxn01275; conditional)
  requires: Gluconokinase (EC 2.7.1.12)
NADP + 6-Phospho-D-gluconate => NADPH + CO2 + D-Ribulose5-phosphate (rxn01115; conditional)
  requires: 6-phosphogluconate dehydrogenase, decarboxylating (EC 1.1.1.44) OR phosphogluconate dehydrogenase (decarboxylating) (EC 1.1.1.44)
H2O + 6-phospho-D-glucono-1-5-lactone => H+ + 6-Phospho-D-gluconate (rxn01476; conditional)
  requires: 6-phosphogluconolactonase (EC 3.1.1.31), eukaryotic type OR 6-phosphogluconolactonase (EC 3.1.1.31)
6-Phospho-D-gluconate => H2O + 2-Keto-3-deoxy-6-phosphogluconate (rxn01477; conditional)
  requires: Phosphogluconate dehydratase (EC 4.2.1.12)